# PPP4C-PPP4R4 protein phosphatase 4 complex
Organism: Mus musculus
Complex Portal accession: CPX-165
Also called: PPP4C-PPP4R4 PP4 complex

PP2A-type phosphatase implicated in a variety of critical biological processes.

Gene Ontology: protein phosphatase 4 complex (GO:0030289); phosphoprotein phosphatase activity (GO:0004721)

Components:
1. Ppp4c (Serine/threonine-protein phosphatase 4 catalytic subunit, UniProt P97470)
2. Ppp4r4 (Serine/threonine-protein phosphatase 4 regulatory subunit 4, UniProt Q8C0Y0)

EC: 3.1.3.16
Rhea reactions: RHEA:20629, RHEA:47004
Evidence: physical interaction evidence used in manual assertion (ECO:0000353); intact:EBI-2476093
References: PMID 18715871